A KEGG ortholog group

Functional classification:
* KEGG Orthology (KO) > Brite Hierarchies > Protein families: genetic information processing > Ribosome biogenesis
* Enzymes > 2. Transferases > 2.1  Transferring one-carbon groups > 2.1.1  Methyltransferases > 2.1.1.230  this ortholog
* Ribosome biogenesis > Prokaryotic type > rRNA modification factors > 23S rRNA modification factors

This ortholog is 23S rRNA (adenosine1067-2'-O)-methyltransferase.
KEGG ortholog K05926
Symbol: nhs
EC: 2.1.1.230

References:
* Yang H et al. Crystal structure of the nosiheptide-resistance methyltransferase of Streptomyces actuosus. Biochemistry 49:6440-50 (2010) doi:10.1021/bi1005915
